Reaction: FADH2 + 2 H(+) + dihydroxyacetone phosphate = FAD + sn-glycerol 3-phosphate
Mass and charge balanced.
Compounds:
- FADH2 (MNXM1105762; chebi:58307), C27H33N9O15P2, charge -2, SMILES CC1=CC2=C(C=C1C)N(C[C@H](O)[C@H](O)[C@H](O)COP(=O)([O-])OP(=O)([O-])OC[C@H]1O[C@@H](N3C=NC4=C3N=CN=C4N)[C@H](O)[C@@H]1O)C1=C(N2)C(=O)NC(=O)N1
- H(+) (MNXM1; mnx:PROTON), H, charge 1, SMILES [H+]
- dihydroxyacetone phosphate (MNXM77; chebi:57642), C3H5O6P, charge -2, SMILES O=C(CO)COP(=O)([O-])[O-]
- FAD (MNXM1364149; chebi:57692), C27H33N9O15P2, charge 0, SMILES CC1=CC2=C(C=C1C)N(C[C@H](O)[C@H](O)[C@H](O)COP(=O)(O)OP(=O)(O)OC[C@H]1O[C@@H](N3C=NC4=C3N=CN=C4N)[C@H](O)[C@@H]1O)C1=NC(=O)NC(=O)C1=N2
- sn-glycerol 3-phosphate (MNXM66; chebi:57597), C3H7O6P, charge -2, SMILES O=P([O-])([O-])OC[C@H](O)CO

The same reaction in each source database:
- BiGG: Dihydroxyacetone phosphate + Flavin adenine dinucleotide reduced = Flavin adenine dinucleotide oxidized + Glycerol 3-phosphate
- KEGG: sn-Glycerol 3-phosphate + FAD <=> Glycerone phosphate + FADH2
- Rhea: sn-glycerol 3-phosphate + FAD + H(+) = dihydroxyacetone phosphate + FADH2
- ModelSEED: FAD + Glycerol-3-phosphate = Glycerone-phosphate + FADH2
- VMH: Flavin adenine dinucleotide oxidized + Glycerol 3-phosphate => Flavin adenine dinucleotide reduced + Dihydroxyacetone phosphate
- VMH: Dihydroxyacetone phosphate + Flavin adenine dinucleotide reduced => Flavin adenine dinucleotide oxidized + Glycerol 3-phosphate

Names: Glycerol-3-phosphate dehydrogenase (FAD); Glycerol 3 phosphate dehydrogenase FAD mitochondrial; sn-glycerol-3-phosphate:(acceptor) 2-oxidoreductase; sn-Glycerol-3-phosphate:(acceptor) 2-oxidoreductase; R00848; glycerol-3-phosphate dehydrogenase (FAD); RXN-6841.m; glycerol-3-phosphate dehydrogenase
EC numbers: 1.1.5.3 (glycerol-3-phosphate dehydrogenase); 1.1.99.5 (Transferred entry: 1.1.5.3)
Source identifiers: BiGG G3PD, BiGG G3PDm, KEGG R00848, Rhea 31283, ModelSEED rxn00616, ModelSEED rxn28327, VMH G3PD8, VMH G3PD8i, VMH GLYC3PFADm, VMH HMR_0482
MetaNetX MNXR192664
